Thermodynamics of the reactions of aminoacylase (EC 3.5.1.14), NIST TECRDB

N-acetyl-L-methionine(aq) + H2O(l) = acetate(aq) + L-methionine(aq)
  Rekharsky M.V.; Skya A.Zh.; Lopatnev S.V.; Slozhenikina Yu.B.; Egorov A.M.; Gal'chenko G.L.; J. Biochem. Biophys. Methods; 12 247 (1986). Method: calorimetry. Buffer: phosphate (0.05 mol dm-3).
  - ΔH -1.3 kJ/mol, T 298.15 K, pH 6.86
N-acetyl-L-methionine(aq) + H2O(l) = acetate(aq) + L-methionine(aq)
  Rekharsky M.V.; Sikorenko Yu.B.; Gal'chenko G.L.; Zhur. Fiz. Khim.; 63 1403 (1989). Method: calorimetry. Buffer: phosphate (0.05 mol dm-3).
  - ΔH -2.4 kJ/mol, T 298.15 K, pH 6.86
N-acetyl-L-methionine(aq) + H2O(l) = acetate(aq) + L-methionine(aq)
  Svedas V.K.; Galaev I.Yu.; Berezin I.V.; Biokhimiya; 45 1833 (1980). Buffer: none.
  - K' 3.6, T 298.15 K, pH 7.5, rating B
N-acetyl-L-methionine(aq) + H2O(l) = acetate(aq) + L-methionine(aq)
  Galaev I.Yu.; Svedas V.K.; Biochim. Biophys. Acta; 701 389 (1982). Method: spectrophotometry. Buffer: phosphate (0.1 mol dm-3).
  - K' 3.7, T 298.15 K, pH 7.5, rating C
N-acetyl-L-methionine(aq) + H2O(l) = acetate(aq) + L-methionine(aq)
  93WIL/TOO Method: calorimetry.
  - T 298.15 K, pH 7.5, rating A
phenylacetyl-L-phenylglycine(aq) + H2O(l) = phenylacetic acid(aq) + L-phenylglycine(aq)
  Rekharsky M.V.; Skya A.Zh.; Lopatnev S.V.; Slozhenikina Yu.B.; Egorov A.M.; Gal'chenko G.L.; J. Biochem. Biophys. Methods; 12 247 (1986). Method: calorimetry. Buffer: phosphate (0.05 mol dm-3).
  - ΔH -8.58 kJ/mol, T 298.15 K, pH 6.86
N-acetyl-L-methionine(aq) + H2O(l) = L-methionine(aq) + acetate(aq)
  Biselli M.; Kragl U.; Wandrey C.; in "Enzyme Catalysis in Organic Synthesis"; K. Drauz and H. Waldmann eds.; VCH Waldheim (1995) pp. 89-155.
  - K' 2.7, T 310.15 K, pH 7, rating C
N-acetyl-L-phenylalanine(aq) + H2O(l) = acetate(aq) + L-phenylalanine(aq)
  93WIL/TOO Method: calorimetry.
  - T 298.15 K, pH 7.5, rating A